1-Acyl-sn-glycero-3-phosphoethanolamine (18:1(9Z)) (cpd30084) in ModelSEED biochemistry

Formed in:
- H2O + phosphatidylethanolamine (18:1(9Z)/18:1(9Z)) <=> H+ + 1-Acyl-sn-glycero-3-phosphoethanolamine (18:1(9Z)) + octadecenoate (18:1(9Z)) (rxn35191)
- H2O + phosphatidylethanolamine (18:1(9Z)/18:2(9Z,12Z)) <=> H+ + 1-Acyl-sn-glycero-3-phosphoethanolamine (18:1(9Z)) + linoleic acid (all cis C18:2) n-6 (rxn35192)
- H2O + phosphatidylethanolamine (18:1(9Z)/18:3(5Z,9Z,12Z)) <=> H+ + 1-Acyl-sn-glycero-3-phosphoethanolamine (18:1(9Z)) + pinolenic acid (18:3(5Z,9Z,12Z)) (rxn35193)
- H2O + phosphatidylethanolamine (18:1(9Z)/18:4(5Z,9Z,12Z,15Z)) <=> 1-Acyl-sn-glycero-3-phosphoethanolamine (18:1(9Z)) + coniferonic acid (18:4(5Z,9Z,12Z,15Z)) (rxn35194)
Consumed in:
- Oleoyl-CoA + 1-Acyl-sn-glycero-3-phosphoethanolamine (18:1(9Z)) <=> CoA + phosphatidylethanolamine (18:1(9Z)/18:1(9Z)) (rxn35150)
- 1-Acyl-sn-glycero-3-phosphoethanolamine (18:1(9Z)) + linoleic coenzyme A <=> CoA + phosphatidylethanolamine (18:1(9Z)/18:2(9Z,12Z)) (rxn35151)
- 1-Acyl-sn-glycero-3-phosphoethanolamine (18:1(9Z)) + pinolenyl-coa <=> CoA + phosphatidylethanolamine (18:1(9Z)/18:3(5Z,9Z,12Z)) (rxn35152)
- 1-Acyl-sn-glycero-3-phosphoethanolamine (18:1(9Z)) + coniferonyl-coa <=> CoA + phosphatidylethanolamine (18:1(9Z)/18:4(5Z,9Z,12Z,15Z)) (rxn35153)
- H2O + 1-Acyl-sn-glycero-3-phosphoethanolamine (18:1(9Z)) <=> H+ + Glycerophosphoethanolamine + octadecenoate (18:1(9Z)) (rxn35167)